MNXR152572: cyanohydrin beta-glucosyltransferase

Reaction: UDP (MNXM1102128) + (2E)-3,7-Dimethyl-2,6-octadien-1-yl beta-D-glucopyranoside (MNXM163815) + H(+) (MNXM1) = UDP-alpha-D-glucose (MNXM1364019) + (2E)-geraniol (MNXM740315)
Mass and charge balanced.
EC numbers: 2.4.1; 2.4.1.85 (cyanohydrin beta-glucosyltransferase)

The same reaction in each source database:
- MetaCyc RXN-16939: UDP-alpha-D-glucose + geraniol => geranyl beta-D-glucopyranoside + UDP + H+
- SABIO-RK 13484: UDPglucose + Geraniol = UDP + Geranyl beta-D-glucoside
- ModelSEED rxn44256: UDP-glucose + Geraniol = UDP + geranyl beta-D-glucopyranoside
